# mannitol:oxygen oxidoreductase (cyclizing)
KEGG reaction R05698

Equation:
Mannitol + Oxygen <=> D-Mannose + Hydrogen peroxide

Compounds:
* Oxygen (C00007, O2)
* Hydrogen peroxide (C00027, H2O2)
* D-Mannose (C00159, C6H12O6)
* Mannitol (C00392, C6H14O6)

Substrate-product pairs:
* D-Mannose / Mannitol (RC00108)
* Oxygen / Hydrogen peroxide (RC02755)

Enzymes:
* D-mannitol oxidase (EC 1.1.3.40)

Cross-references:
* RHEA: 18516
